Ortholog: fat storage-inducing transmembrane protein 2
KEGG ortholog K28100
Symbol: FITM2
EC: 3.6.1.-

Diseases
- Siddiqi syndrome (H02797)

Functional classification
- KEGG Orthology (KO) > Brite Hierarchies > Protein families: genetic information processing > Membrane trafficking
- Membrane trafficking > Others > Specific organelles associated proteins > Lipid droplets

Genes in model organisms
- Homo sapiens (human): FITM2
- Mus musculus (house mouse): Fitm2
- Drosophila melanogaster (fruit fly): Fitm
- Caenorhabditis elegans (nematode): fitm-2
- Saccharomyces cerevisiae (budding yeast): YFT2, SCS3
- Rattus norvegicus (rat): Fitm2
- Danio rerio (zebrafish): fitm2
- Schizosaccharomyces pombe (fission yeast): fit1

Cross-references
- GO: 0010945 0017129 0019992
- TC: 9.B.287.1

References
- Kadereit B et al. Evolutionarily conserved gene family important for fat storage. Proc Natl Acad Sci U S A 105:94-9 (2008) PMID:18160536
